MNXR131560: reaction in the MetaNetX namespace

Reaction: 5alpha-Androstane-3alpha,17alpha-diol (MNXM1106953) + NADP(+) (MNXM5) = H(+) (MNXM1) + androsterone (MNXM730462) + NADPH (MNXM738702)
Mass and charge balanced.
Compounds:
- 5alpha-Androstane-3alpha,17alpha-diol (MNXM1106953; sabiorkM:28097), C19H32O2, charge 0, SMILES C[C@]12CC[C@@H](O)C[C@@H]1CC[C@@H]1[C@@H]2CC[C@]2(C)[C@H](O)CC[C@@H]12
- NADP(+) (MNXM5; chebi:58349), C21H25N7O17P3, charge -3, SMILES NC(=O)C1=CC=C[N+]([C@@H]2O[C@H](COP(=O)([O-])OP(=O)([O-])OC[C@H]3O[C@@H](N4C=NC5=C4N=CN=C5N)[C@H](OP(=O)([O-])[O-])[C@@H]3O)[C@@H](O)[C@H]2O)=C1
- H(+) (MNXM1; mnx:PROTON), H, charge 1, SMILES [H+]
- androsterone (MNXM730462; chebi:16032), C19H30O2, charge 0, SMILES C[C@]12CC[C@@H](O)C[C@@H]1CC[C@@H]1[C@@H]2CC[C@]2(C)C(=O)CC[C@@H]12
- NADPH (MNXM738702; chebi:57783), C21H26N7O17P3, charge -4, SMILES NC(=O)C1=CN([C@@H]2O[C@H](COP(=O)([O-])OP(=O)([O-])OC[C@H]3O[C@@H](N4C=NC5=C4N=CN=C5N)[C@H](OP(=O)([O-])[O-])[C@@H]3O)[C@@H](O)[C@H]2O)C=CC1
EC numbers: 1.1.1

The same reaction in each source database:
- SABIO-RK 12880: H+ + NADPH + 5alpha-Androstane-3alpha-ol-17-one = NADP+ + 5alpha-Androstane-3alpha,17alpha-diol
